Evolutionary chart of human molecular pathway of EGFR signaling (A), Notch (B), and Hedgehog (C) pathways
Distinct Traits of Structural and Regulatory Evolutional Conservation of Human Genes with Specific Focus on Major Cancer Molecular Pathways. Galina Zakharova, et al. Cells. 2023 May;12(9). PMC10177184, F7

Evolutionary chart of human molecular pathway of EGFR signaling (A), Notch (B), and Hedgehog (C) pathways. Blue color intensity reflects NGREAGG value, size of nodes is proportionate to averaged dN/dS score. Nodes where dN/dS information is missing are given in rhombic shape. Nodes where no NGREAGG values are available are shown in yellow. A number in brackets stands if the node has the same name but a different number of molecular participants in different pathways under analysis

Text mining of the figure suggests these Homo sapiens genes: PAK1, MAP3K1, RHO, RAC1, EGFR, MAP2, MAP2K1, MAP7, CBL, GRB2, ELK1, DOK2, CDH1, JAK1, JAK2, EGF, SRC, PTK2, EPS8, MUC1, CSK, PDK1, GAB1, USP6NL, SMO, SUFU
